AMPD2 (adenosine monophosphate deaminase 2)
Signalling relations curated in SPIKE. Organism: Homo sapiens.

- Upstream: ATM regulates (effect not stated) AMPD2 by phosphorylation
- Upstream: ATR regulates (effect not stated) AMPD2 by phosphorylation. Stokes et al (Comb Lab) [Stokes 2007, PMID 18077418]
- Interacts with: KPNA6 (IP) [PMID 16713569]